Equation: a (7Z,10Z,13Z,16Z,19Z)-docosapentaenoyl-containing glycerolipid + 2 Fe(II)-[cytochrome b5] + O2 + 2 H(+) = a (4Z,7Z,10Z,13Z,16Z,19Z)-docosahexaenoyl-containing glycerolipid + 2 Fe(III)-[cytochrome b5] + 2 H2O
Left side:
- a (7Z,10Z,13Z,16Z,19Z)-docosapentaenoyl-containing glycerolipid [(7Z,10Z,13Z,16Z,19Z)-docosapentaenoyl-containing glycerolipid]: CHEBI:88266; formula C22H33OR, charge 0; SMILES *C(=O)CCCCC/C=C\C/C=C\C/C=C\C/C=C\C/C=C\CC
- O2 [dioxygen]: CHEBI:15379; formula O2, charge 0; SMILES O=O
- 2 x Fe(II)-[cytochrome b5]: GENERIC:10438; reactive part Fe(2+) (CHEBI:29033)
- 2 x H(+) [hydron]: CHEBI:15378; formula H, charge 1; SMILES [H+]
Right side:
- a (4Z,7Z,10Z,13Z,16Z,19Z)-docosahexaenoyl-containing glycerolipid [(4Z,7Z,10Z,13Z,16Z,19Z)-docosahexaenoyl-containing glycerolipid]: CHEBI:88267; formula C22H31OR, charge 0; SMILES *C(=O)CC/C=C\C/C=C\C/C=C\C/C=C\C/C=C\C/C=C\CC
- 2 x Fe(III)-[cytochrome b5]: GENERIC:10439; reactive part Fe(3+) (CHEBI:29034)
- 2 x H2O [water]: CHEBI:15377; formula H2O, charge 0; SMILES O
Reaction SMILES (left to right): *C(=O)CCCCC/C=C\C/C=C\C/C=C\C/C=C\C/C=C\CC.[Fe+2].[Fe+2].O=O.[H+].[H+]>>*C(=O)CC/C=C\C/C=C\C/C=C\C/C=C\C/C=C\C/C=C\CC.[Fe+3].[Fe+3].[H]O[H].[H]O[H]
Status: approved, chemically balanced.
Specific form of: a (7Z,10Z,13Z,16Z,19Z)-docosapentaenoyl derivative + 2 Fe(II)-[cytochrome b5] + O2 + 2 H(+) = a (4Z,7Z,10Z,13Z,16Z,19Z)-docosahexaenoyl derivative + 2 Fe(III)-[cytochrome b5] + 2 H2O (RHEA:63708)

Enzymes curated in Swiss-Prot (5 proteins, 5 organisms):
- Euglena gracilis: D4 (Q6WNG7; experimental; PMID:12911321)
- Thraustochytrium sp: Fad4 (Q8S3C0; experimental; PMID:11397798)
- Chlamydomonas reinhardtii (Chlamydomonas smithii): CHLREDRAFT_32523 (I2CYZ4; curator inference; PMID:22562471)
- Diacronema lutheri (Unicellular marine alga) (Monochrysis lutheri): Plesd1 (Q6VPV2; curator inference; PMID:14572666)
- Rebecca salina (Marine microalga) (Pavlova salina): D4Des (A0PJ29; curator inference; PMID:17291553)

Literature: PMID:17291553, PMID:22562471

Enzyme classification: EC 1.14.19.31, acyl-lipid (7-3)-desaturase
Cross-references: MetaCyc RXN-12797
Rhea entry RHEA:46252.
